Category: TMEM132
Organism: Homo sapiens
Source: UniProt family, family

Members (5):
- TMEM132A, TMEM132B, TMEM132C, TMEM132D, TMEM132E